Relations of Homo sapiens STAT5A in PhosphoSitePlus, through Pathway Commons

STAT5A has its phosphorylation controlled by AXL [PMID 9573010, 9813040, 10803464, 10849428, 11046040, 11254359 and 123 more]; HCK [PMID 9573010, 9813040, 10803464, 10849428, 11046040, 11254359 and 123 more]; JAK1 [PMID 7479881, 7489741, 7543676, 7568001, 7719937, 7719938 and 147 more]; JAK2 [PMID 7537213, 7720707, 8671609, 8977232, 9153303, 9389692 and 147 more]; JAK3 [PMID 7479881, 7543676, 7568001, 7719937, 7719938, 7777534 and 146 more]; LCK [PMID 7479881, 7543676, 7568001, 7719937, 7719938, 7777534 and 140 more]; MAPK1 [PMID 9153303, 10194762, 12407017, 20508164, 21712546, 22547687 and 11 more]; MAPK3 [PMID 9153303, 10194762, 12407017, 20508164, 21712546, 22547687 and 11 more]; MERTK [PMID 9573010, 9813040, 10803464, 10849428, 11046040, 11254359 and 123 more]; SRC [PMID 9153303, 9573010, 9813040, 10803464, 10849428, 11046040 and 125 more]; SYK [PMID 9153303, 9573010, 9813040, 10803464, 10849428, 11046040 and 124 more].
STAT5A has its state changed by HCK [PMID 7521688, 8977235, 9226159, 9573010, 9813040, 9864153 and 129 more]; JAK1 [PMID 7479881, 7489741, 7521688, 7543676, 7568001, 7719937 and 164 more]; JAK2 [PMID 7521688, 7537213, 7608147, 7720707, 7744007, 8197455 and 182 more]; JAK3 [PMID 7479881, 7489741, 7543676, 7568001, 7719937, 7719938 and 156 more]; LCK [PMID 7479881, 7543676, 7568001, 7719937, 7719938, 7777534 and 151 more]; MAPK1 [PMID 9153303, 10194762, 12407017, 20508164, 21712546, 22547687 and 11 more]; MAPK3 [PMID 9153303, 10194762, 12407017, 20508164, 21712546, 22547687 and 11 more]; SRC [PMID 9153303, 9355737, 9573010, 9813040, 10358045, 10803464 and 136 more]; SYK [PMID 7521688, 8977235, 9153303, 9226159, 9573010, 9813040 and 130 more].